Pathway: dimethylallyl diphosphate biosynthesis
Organism: Bradyrhizobium diazoefficiens (strain JCM 10833 / BCRC 13528 / IAM 13628 / NBRC 14792 / USDA 110)

Class: Isoprenoid biosynthesis

Sub-pathway: dimethylallyl diphosphate from (2E)-4-hydroxy-3-methylbutenyl diphosphate
Step 1 of 1: 4-hydroxy-3-methylbut-2-enyl diphosphate reductase 1, gene ispH1 (blr1314), UniProt Q89UU5, EC 1.17.7.4
  isopentenyl diphosphate + 2 oxidized [2Fe-2S]-[ferredoxin] + H2O = (2E)-4-hydroxy-3-methylbut-2-enyl diphosphate + 2 reduced [2Fe-2S]-[ferredoxin] + 2 H(+) [RHEA:24488]
  dimethylallyl diphosphate + 2 oxidized [2Fe-2S]-[ferredoxin] + H2O = (2E)-4-hydroxy-3-methylbut-2-enyl diphosphate + 2 reduced [2Fe-2S]-[ferredoxin] + 2 H(+) [RHEA:24825]
  Cofactors: [4Fe-4S] cluster
  Function: Catalyzes the conversion of 1-hydroxy-2-methyl-2-(E)-butenyl 4-diphosphate (HMBPP) into a mixture of isopentenyl diphosphate (IPP) and dimethylallyl diphosphate (DMAPP). Acts in the terminal step of the DOXP/MEP pathway for isoprenoid precursor biosynthesis.
  Evidence for the pathway: by sequence model
Step 1 of 1: 4-hydroxy-3-methylbut-2-enyl diphosphate reductase 2, gene ispH2 (bll3007), UniProt Q89QW7, EC 1.17.7.4
  isopentenyl diphosphate + 2 oxidized [2Fe-2S]-[ferredoxin] + H2O = (2E)-4-hydroxy-3-methylbut-2-enyl diphosphate + 2 reduced [2Fe-2S]-[ferredoxin] + 2 H(+) [RHEA:24488]
  dimethylallyl diphosphate + 2 oxidized [2Fe-2S]-[ferredoxin] + H2O = (2E)-4-hydroxy-3-methylbut-2-enyl diphosphate + 2 reduced [2Fe-2S]-[ferredoxin] + 2 H(+) [RHEA:24825]
  Cofactors: [4Fe-4S] cluster
  Function: Catalyzes the conversion of 1-hydroxy-2-methyl-2-(E)-butenyl 4-diphosphate (HMBPP) into a mixture of isopentenyl diphosphate (IPP) and dimethylallyl diphosphate (DMAPP). Acts in the terminal step of the DOXP/MEP pathway for isoprenoid precursor biosynthesis.
  Evidence for the pathway: by sequence model
